A lipid-related gene of Mus musculus (LIPID MAPS Proteome Database).

EC Number: 1.3.1.94
Catalytic Activity: A 3-oxo-5-alpha-steroid + NADP(+) = a 3-oxo- Delta(4)-steroid + NADPH.
Catalytic Activity: Ditrans,polycis-dolichol + NADP(+) = ditrans,polycis-polyprenol + NADPH.
Disruption Phenotype: Death by E12.5. At E10.5, embryos are smaller and fail to undergo axial rotation observed at E8.5 in wild-types and present dilated hearts and open neural tubes. {ECO:0000269 PubMed:20637498}.
Function: Plays a key role in early steps of protein N-linked glycosylation by being required for the conversion of polyprenol into dolichol. Dolichols are required for the synthesis of dolichol-linked monosaccharides and the oligosaccharide precursor used for N-glycosylation. Acts as a polyprenol reductase that promotes the reduction of the alpha-isoprene unit of polyprenols into dolichols in a NADP-dependent mechanism. Also able to convert testosterone (T) into 5-alpha-dihydrotestosterone (DHT). {ECO:0000269 PubMed:20637498}.
Pathway: Protein modification; protein glycosylation. {ECO:0000269 PubMed:20637498}.
Similarity: Belongs to the steroid 5-alpha reductase family. Polyprenol reductase subfamily. {ECO:0000305}.
Subcellular Location: Endoplasmic reticulum membrane {ECO:0000250}; Multi-pass membrane protein {ECO:0000250}.
KEGG pathways: Steroid hormone biosynthesis
Reactome pathways: Androgen biosynthesis; Synthesis of Dolichyl-phosphate
GO function: 3-oxo-5-alpha-steroid 4-dehydrogenase activity (ISS); cholestenone 5-alpha-reductase activity (IEA); oxidoreductase activity, acting on the CH-CH group of donors, NAD or NADP as acceptor (ISS)
GO process: dolichol-linked oligosaccharide biosynthetic process (IMP); dolichol metabolic process (IMP); polyprenol catabolic process (IMP); protein glycosylation (IEA)
GO component: endoplasmic reticulum (ISS); integral component of membrane (IEA)
Domains: 3-oxo-5-alpha-steroid 4-dehydrogenase, C-terminal

Name of this entry: Srd5a3, steroid 5 alpha-reductase 3 (Mus musculus).